# galanin-like peptide
Type: peptide

Targets:
- GAL1 receptor [GALR1] (agonist; pIC50 7.1; human; PMID 15944009)
- GAL2 receptor [GALR2] (agonist; pIC50 7.5-7.7; human; PMID 15944009, 20880399)
- GAL3 receptor [GALR3] (agonist; pIC50 8.0; human; PMID 15944009)